ModelSEED model template for microbial. Each reaction is followed by the functional roles that bring it into a model.

H2O + 6-Phosphosucrose => D-Fructose + beta-D-Glucose 6-phosphate (rxn30584; gapfilling)
H2O + 2 Dextran <=> Maltose (rxn30585; gapfilling)
5-Hydroxyisourate => 5-Hydroxy-2-oxo-4-ureido-2,5-dihydro-1H-imidazole-5-carboxylate (rxn30586; gapfilling)
L-3-Cyanoalanine => NH3 + L-Aspartate (rxn30587; gapfilling)
GppppG => GTP + GMP (rxn30588; gapfilling)
6-phospho-D-glucono-1-5-lactone => 6-Phospho-D-gluconate (rxn30593; gapfilling)
NADPH + H+ + 2-Aceto-2-hydroxybutanoate <=> NADP + 2,3-Dihydroxy-3-methylvalerate (rxn30595; gapfilling)
H2O + N-Acetylornithine => Acetate + Ornithine (rxn30596; gapfilling)
H2O + H+ + Adenosine => NH3 + Inosine (rxn30598; gapfilling)
H2O + Adenosine => Adenine + Ribose (rxn30599; gapfilling)
H2O + Agmatine => Urea + Putrescine (rxn30601; gapfilling)
H2O + Agmatine => NH3 + N-Carbamoylputrescine (rxn30602; gapfilling)
Galactose <=> alpha-D-Galactose (rxn30604; gapfilling)
NAD + Allysine => NADH + L-2-Aminoadipate (rxn30608; gapfilling)
H2O + Melibiose => beta-D-Glucose + Galactose (rxn30609; gapfilling)
Maltose + Amylotriose <=> beta-D-Glucose + Maltotetraose (rxn30612; gapfilling)
H2O + L-Arginine => Ornithine + Urea (rxn30615; gapfilling)
O2 + L-Arginine => H2O + CO2 + 4-Guanidinobutanamide (rxn30616; gapfilling)
H2O + L-Arginine => NH3 + Citrulline (rxn30617; gapfilling)
H2O + L-Asparagine => NH3 + L-Aspartate (rxn30618; gapfilling)
H2O + cis-Aconitate => Citrate (rxn30619; gapfilling)
H2O + cis-Aconitate => D-threo-Isocitric acid (rxn30620; gapfilling)
3-Ureidopropanoate => CO2 + NH3 + beta-Alanine (rxn30622; gapfilling)
H2O + LACT => beta-D-Glucose + Galactose (rxn30623; gapfilling)
ApppA => ADP + AMP (rxn30624; gapfilling)
CO2 + L-Phenylalanine => Pretyrosine (rxn30626; gapfilling)
Citrulline => CO2 + NH3 + Ornithine (rxn30630; gapfilling)
Acetyl-CoA + Oxaloacetate => CoA + Citrate (rxn30631; gapfilling)
H2O + L-Cystathionine => NH3 + Pyruvate + Homocysteine (rxn30634; gapfilling)
H2O + L-Cystathionine => L-Serine + Homocysteine (rxn30635; gapfilling)
Deoxycytidine => NH3 + Deoxyuridine (rxn30636; gapfilling)
Cytidine => NH3 + Uridine (rxn30637; gapfilling)
O2 + 4 Cytochromes-C-Reduced <=> 4 Cytochromes-C (rxn30638; gapfilling)
D-Lactate + 2 Cytochromes-C <=> Pyruvate + 2 Cytochromes-C-Reduced (rxn30647; gapfilling)
DEOXY-RIBOSE-1P <=> DEOXY-RIBOSE-5P (rxn30648; gapfilling)
H2O + Phosphoenolpyruvate + D-Erythrose4-phosphate => Phosphate + DAHP (rxn30649; gapfilling)
dCTP => NH3 + dUTP (rxn30650; gapfilling)
D-Cysteine => NH3 + Pyruvate + H2S (rxn30651; gapfilling)
Isopentenyldiphosphate + all-trans-Decaprenyl diphosphate => PPi + all-trans-undecaprenyl diphosphate (rxn30652; gapfilling)
H2O + Dihydroneopterin phosphate => Phosphate + Dihydroneopterin (rxn30654; gapfilling)
H2O + S-Dihydroorotate => H+ + N-Carbamoyl-L-aspartate (rxn30655; gapfilling)
H2O + Hydrouracil => H+ + 3-Ureidopropanoate (rxn30656; gapfilling)
H2O + 3-Methyl-2-oxobutanoate => DIOH-ISOVALERATE (rxn30657; gapfilling)
H2O + 3MOP => 2,3-Dihydroxy-3-methylvalerate (rxn30658; gapfilling)
H+ + CDP + DOLICHOLP => CTP + Dolichol (rxn30659; gapfilling)
ATP + TPP => ADP + TTP (rxn30662; gapfilling)
dUTP => PPi + dUMP (rxn30663; gapfilling)
O2 + L-Ascorbate + 1-Aminocyclopropane-1-carboxylate <=> CO2 + HCN + Dehydroascorbate + Ethylene (rxn30664; gapfilling)
H2O + beta-D-Fructose 1,6-bisphosphate => Phosphate + beta-D-Fructose 6-phosphate (rxn30665; gapfilling)
H2O + 7 ATP + 14 NADPH + 8 Acetyl-CoA + 6 H+ => 14 NADP + 7 ADP + 7 Phosphate + 8 CoA + Palmitate (rxn30666; gapfilling)
NAD + Formaldehyde => NADH + Formate (rxn30668; gapfilling)
10-Formyltetrahydrofolate => Formate + Tetrahydrofolate (rxn30670; gapfilling)
TPP + Undecaprenyl-diphospho N-acetylglucosamine-N-acetylmannosaminuronate-N-acetamido-4,6-dideoxy-D-galactose => dTDP-4-acetamido-4,6-dideoxy-D-galactose + Undecaprenyl-diphospho-N-acetylglucosamine-N-acetylmannosaminuronate (rxn30671; gapfilling)
L-Galactono-1,4-lactone + 2 Cytochromes-C <=> L-Ascorbate + 2 Cytochromes-C-Reduced (rxn30675; gapfilling)
NAD + Phosphate + Glyceraldehyde3-phosphate => NADH + 2 H+ + DPG (rxn30676; gapfilling)
H2O + GDP-4-dehydro-D-rhamnose => GDP-mannose (rxn30677; gapfilling)
NAD + L-Glutamate => NADH + NH3 + 2-Oxoglutarate (rxn30678; gapfilling)
NADP + L-Glutamate => NADPH + NH3 + 2-Oxoglutarate (rxn30679; gapfilling)
H2O + L-Glutamine => NH3 + L-Glutamate (rxn30680; gapfilling)
Oxidized glutathione => H2O2 + 2 GSH (rxn30681; gapfilling)
Ubiquinone-8 + DL-Glyceryl 1-phosphate => Glycerone-phosphate + Ubiquinol-8 (rxn30682; gapfilling)
ATP + Glycerol => ADP + H+ + DL-Glyceryl 1-phosphate (rxn30683; gapfilling)
NAD + Glycolaldehyde => NADH + Glycolate (rxn30685; gapfilling)
H2O + Glycine + 5-10-Methylenetetrahydrofolate => L-Serine + Tetrahydrofolate (rxn30686; gapfilling)
(R)-S-Lactoylglutathione => GSH + D-Lactate (rxn30687; gapfilling)
ATP + L-Glutamine + XMP => PPi + AMP + L-Glutamate + GMP (rxn30688; gapfilling)
GTP => Formate + 7,8-Dihydroneopterin 3'-triphosphate (rxn30690; gapfilling)
GTP => PPi + Formate + 2,5-Diamino-6-(5'-phosphoribosylamino)-4-pyrimidineone (rxn30691; gapfilling)
Guanine => NH3 + XAN (rxn30692; gapfilling)
Guanosine => NH3 + Xanthosine (rxn30693; gapfilling)
7,8-Dihydroneopterin 3'-triphosphate => PPi + Dihydroneopterin phosphate (rxn30694; gapfilling)
H2O + Heme + Farnesyldiphosphate => PPi + hemeO (rxn30695; gapfilling)
H2O + Phosphoribosyl-AMP => phosphoribosylformiminoaicar-phosphate (rxn30697; gapfilling)
13(S)-EOD => (9Z,11E,14Z)-(13S)-hydroperoxyoctadeca-(9,11,14)-trienoate (rxn30700; gapfilling)
Acetyl-CoA + Acetoacetyl-CoA => CoA + HMG-CoA (rxn30701; gapfilling)
FAD + 4-hydroxy-L-proline => H+ + FADH2 + 3-Hydroxy-L-1-pyrroline-5-carboxylate (rxn30702; gapfilling)
NAD + 3-Hydroxy-L-1-pyrroline-5-carboxylate => NADH + L-erythro-4-Hydroxyglutamate (rxn30703; gapfilling)
2 NADH + Malonyl-CoA + strcoa <=> 2 NAD + CoA + CO2 + Icosanoyl-CoA (rxn30704; gapfilling)
2 NADPH + Malonyl-CoA + strcoa <=> 2 NADP + CoA + CO2 + Icosanoyl-CoA (rxn30705; gapfilling)
CO2 + Indoleglycerol phosphate => 1-(2-carboxyphenylamino)-1-deoxyribulose 5-phosphate (rxn30707; gapfilling)
NAD + IMP => NADH + XMP (rxn30709; gapfilling)
H2O + IMP => FAICAR (rxn30710; gapfilling)
O2 + 2 Indoleacetaldehyde => H2O2 + 2 Indoleacetate (rxn30711; gapfilling)
H2O + Inosine => HYXN + Ribose (rxn30713; gapfilling)
NAD + Isopentenyldiphosphate => NADH + 1-Hydroxy-2-methyl-2-butenyl 4-diphosphate (rxn30714; gapfilling)
NADP + Isopentenyldiphosphate => NADPH + 1-Hydroxy-2-methyl-2-butenyl 4-diphosphate (rxn30715; gapfilling)
H2O + 3-Deoxy-D-manno-octulosonate8-phosphate => Phosphate + KDO (rxn30717; gapfilling)
H2O + Phosphoenolpyruvate + D-Arabinose5-phosphate => Phosphate + 3-Deoxy-D-manno-octulosonate8-phosphate (rxn30718; gapfilling)
H2O + 3-Ketolactose => beta-D-Glucose + 3-Keto-beta-D-galactose (rxn30719; gapfilling)
O2 + 2 L-Ascorbate <=> 2 Dehydroascorbate (rxn30720; gapfilling)
Dehydroascorbate => H2O2 + L-Ascorbate (rxn30721; gapfilling)
H2O + O2 + L-Aspartate => NH3 + H2O2 + Oxaloacetate (rxn30722; gapfilling)
4 Semidione => O2 + 4 Catechol (rxn30723; gapfilling)
NAD + L-Lactaldehyde => NADH + L-Lactate (rxn30724; gapfilling)
O2 + Phosphate + 4 H+ + 6-7-Dimethyl-8--1-D-ribityllumazine => 4--1-D-Ribitylamino-5-aminouracil + 3-4-dihydroxy-2-butanone4-phosphate (rxn30727; gapfilling)
Acetyl-CoA + Glyoxalate => CoA + L-Malate (rxn30728; gapfilling)
H2O + Amylose <=> alpha-D-Glucose (rxn30729; gapfilling)
H2O + L-Methionine => NH3 + 2-Oxobutyrate + MTTL (rxn30731; gapfilling)
H2O + Methacrylyl-CoA => 3-Hydroxyisobutyryl-CoA (rxn30732; gapfilling)
H2O + 3-Methylglutaconyl-CoA => HMG-CoA (rxn30733; gapfilling)
H2O + 5-Methylthioadenosine => Adenine + 5-Methylthio-D-ribose (rxn30734; gapfilling)
O2 + L-Inositol => Glucuronate (rxn30735; gapfilling)
N-Carbamoylputrescine => CO2 + NH3 + Putrescine (rxn30736; gapfilling)
H2O + Nicotinamide => NH3 + Niacin (rxn30738; gapfilling)
NAD + Nitrite => NADH + Nitrate (rxn30739; gapfilling)
H2O + Nicotinamide ribonucleotide => H+ + ribose-5-phosphate + Nicotinamide (rxn30740; gapfilling)
H2O + Succinylbenzoate => (1S,6R)-2-succinyl-6-hydroxy-2,4-cyclohexadiene-1-carboxylate (rxn30741; gapfilling)
CO2 + Phosphoenolpyruvate => Phosphate + Oxaloacetate (rxn30745; gapfilling)
ATP + 3-Phosphoglycerate => ADP + H+ + DPG (rxn30746; gapfilling)
H2O + O2 + Pyridoxamine phosphate => NH3 + Pyridoxal phosphate + H2O2 (rxn30747; gapfilling)
H2O + O2 + N1-Acetylspermine => H2O2 + N1-Acetylspermidine + 3-Aminopropanal (rxn30748; gapfilling)
O2 + ProtoporphyrinogenIX <=> Protoporphyrin (rxn30750; gapfilling)
H2O + L-Glutamine + PRPP => PPi + L-Glutamate + 5-Phosphoribosylamine (rxn30751; gapfilling)
H2O + Pseudouridine 5'-phosphate => Uracil + ribose-5-phosphate (rxn30752; gapfilling)
Phosphate + Quinolinate => Glycerone-phosphate + Iminoaspartate (rxn30754; gapfilling)
Phosphate + H2O2 + Quinolinate => O2 + L-Aspartate + Glycerone-phosphate (rxn30755; gapfilling)
CPD-84 => methylthioribulose-1-phosphate (rxn30756; gapfilling)
NAD + 1-Octanal => NADH + octanoate (rxn30757; gapfilling)
Vinyl cyanide => NH3 + Acrylate (rxn30758; gapfilling)
H2O + 3-cyanopyridine => Nicotinamide (rxn30762; gapfilling)
H2O + Crotonyl-CoA => (R)-3-Hydroxybutanoyl-CoA (rxn30763; gapfilling)
H2O + H+ + 2,5-Diamino-6-(5'-phosphoribosylamino)-4-pyrimidineone => NH3 + 5-Amino-6--5-phosphoribosylaminouracil (rxn30764; gapfilling)
ATP + Ribose => ADP + H+ + ribose-5-phosphate (rxn30765; gapfilling)
CO2 + D-Ribulose 1,5-bisphosphate => 2 3-Phosphoglycerate (rxn30767; gapfilling)
D-Ribulose5-phosphate <=> L-Xylulose 5-phosphate (rxn30768; gapfilling)
NADPH + O2 + Palmitate => NADP + 16-Hydroxypalmitate (rxn30769; gapfilling)
NADPH + O2 + 16-Hydroxypalmitate => NADP + 10,16-Dihydroxyhexadecanoic acid (rxn30770; gapfilling)
2 NADPH + O2 + Oleate => 2 NADP + 18-Hydroxyoleate (rxn30771; gapfilling)
NADPH + O2 + 18-Hydroxyoleate => NADP + 9,10-Epoxy-18-hydroxystearate (rxn30772; gapfilling)
H2O + 9,10-Epoxy-18-hydroxystearate => 9,10,18-Trihydroxystearate (rxn30773; gapfilling)
NADPH + O2 + Ferulate => NADP + 5-Hydroxyferulate (rxn30775; gapfilling)
Nitrite + 6 Reduced-ferredoxins => NH3 + 6 Oxidized-ferredoxins (rxn30778; gapfilling)
NAD + Ferulaldehyde => NADH + Ferulate (rxn30781; gapfilling)
NADP + Ferulaldehyde => NADPH + Ferulate (rxn30782; gapfilling)
3-Hexenol => 2 H+ + 3-Hexenal (rxn30783; gapfilling)
NADPH + O2 + L-Tryptophan => NADP + CO2 + 3-Indoleacetaldoxime (rxn30786; gapfilling)
H2O + 3-Indoleacetonitrile => 3-Indoleacetaldoxime (rxn30787; gapfilling)
3-Indoleacetonitrile => NH3 + Indoleacetate (rxn30788; gapfilling)
indol + DL-Glyceryl 1-phosphate => 2 H+ + Indoleglycerol phosphate (rxn30790; gapfilling)
H2O + Sucrose => D-Fructose + alpha-D-Glucose (rxn30792; gapfilling)
H2O + 2 Amylose <=> alpha-Maltose (rxn30797; gapfilling)
Benzoyl-CoA => CoA + Benzoate (rxn30800; gapfilling)
NADPH + O2 + Benzoate => NADP + SALC (rxn30801; gapfilling)
Benzoyl-CoA => 2-hydroxybenzoyl-CoA (rxn30802; gapfilling)
2-hydroxybenzoyl-CoA => CoA + SALC (rxn30803; gapfilling)
NADP + 18-Oxooleate => NADPH + Octadec-9-ene-1,18-dioic-acid (rxn30804; gapfilling)
H2O + alpha-Maltose => 2 alpha-D-Glucose (rxn30805; gapfilling)
Acetyl-CoA + 4-methylthio 2-oxobutyrate => CoA + 2-(2'-Methylthio)ethylmalate (rxn30806; gapfilling)
H2O + IAA-Ala => L-Alanine + Indoleacetate (rxn30811; gapfilling)
H2O + IAA-Leu => L-Leucine + Indoleacetate (rxn30812; gapfilling)
H2O + IAA-Asp => L-Aspartate + Indoleacetate (rxn30813; gapfilling)
H2O + IAA-Glu => L-Glutamate + Indoleacetate (rxn30814; gapfilling)
H2O + IAA-Gln => L-Glutamine + Indoleacetate (rxn30815; gapfilling)
2 Ascorbate radical => H2O2 + 2 L-Ascorbate (rxn30819; gapfilling)
O2 + L-Ascorbate <=> Ascorbate radical (rxn30820; gapfilling)
NADPH + O2 + Campest-4-en-3-one => NADP + 22alpha-Hydroxy-campest-4-en-3-one (rxn30825; gapfilling)
Isopentenyl-ADP => Phosphate + Isopentenyl-AMP (rxn30833; gapfilling)
Isopentenyl-AMP => Phosphate + Indolepyruvate (rxn30835; gapfilling)
Indolepyruvate => N6-Dimethylallyladenine + Ribose (rxn30837; gapfilling)
NADPH + O2 + L-Phenylalanine => NADP + CO2 + (Z)-Phenylacetaldehyde oxime (rxn30843; gapfilling)
H2O + FAD + N6-Dimethylallyladenine => Adenine + FADH2 + 3-Methylbut-2-enal (rxn30844; gapfilling)
FAD + Indolepyruvate => Adenosine + FADH2 + 3-Methylbut-2-enal (rxn30845; gapfilling)
NADPH + O2 + 13(1)-Hydroxy-Mg-protoporphyrin IX 13-monomethyl ester <=> NADP + 13(1)-Oxo-Mg-protoporphyrin IX 13-monomethyl ester (rxn30854; gapfilling)
GDP + H+ + CPD-5163 => GDP-mannose + CPD-5162 (rxn30856; gapfilling)
CPD-166 + CPD-5170 <=> Oligosaccharide-PP-Dol + DOLICHOLP (rxn30857; gapfilling)
NADP + UDP-L-rhamnose => NADPH + UDP-glucose (rxn30858; gapfilling)
H2O + Phosphocholine => Phosphate + Choline (rxn30859; gapfilling)
H2O + Nicotinamide ribonucleotide => Phosphate + N-Ribosylnicotinamide (rxn30860; gapfilling)
NADPH + O2 + alpha-Carotene => NADP + Zeinoxanthin (rxn30861; gapfilling)
NADPH + O2 + Zeinoxanthin => NADP + Lutein (rxn30862; gapfilling)
9-mercaptodesthiobiotin => S + Dethiobiotin (rxn30863; gapfilling)
O2 + 2-Oxoglutarate + Resivit <=> CO2 + Succinate + IdB 1027 (rxn30864; gapfilling)
H2O + O2 + 1,3-Propanediamine => NH3 + H2O2 + 3-Aminopropanal (rxn30867; gapfilling)
NAD + 3-Aminopropanal => NADH + beta-Alanine (rxn30868; gapfilling)
NADP + 3-Aminopropanal => NADPH + beta-Alanine (rxn30869; gapfilling)
H2O + Acrylyl-CoA => 3-Hydroxypropanoyl-CoA (rxn30870; gapfilling)
3-Hydroxypropanoyl-CoA => CoA + Hydracrylic acid (rxn30871; gapfilling)
H2O + H+ + 1-Pyrroline => 4-Aminobutanal (rxn30873; gapfilling)
H2O + 1-(3-aminopropyl)-pyrrolinium => 1-(3-aminopropyl)-4-aminobutanal (rxn30874; gapfilling)
H2O + Cys-Gly => Glycine + L-Cysteine (rxn30878; gapfilling)
O2 + 2-Oxoglutarate + DIBOA => CO2 + Succinate + TRIBOA (rxn30879; gapfilling)
FAD + DL-Glyceryl 1-phosphate <=> Glycerone-phosphate + FADH2 (rxn30880; gapfilling)
H+ + Dihydrolipoate + ribose-1-arsenate <=> Lipoate + Arsenite + Ribose (rxn30882; gapfilling)
H2O + (2R)-4-hydroxy-7-methoxy-3-oxo-3,4-dihydro-2H-1,4-benzoxazin-2-yl beta-D-glucopyranoside => beta-D-Glucose + DIMBOA (rxn30884; gapfilling)
H2O + Inositol 1,2,4,5,6-pentakisphosphate => Phosphate + 1D-myo-inositol (1,2,5,6) tetrakisphosphate (rxn30888; gapfilling)
H2O + 1D-myo-inositol (1,2,5,6) tetrakisphosphate => Phosphate + 1D-myo-inositol (1,2,6) trisphosphate (rxn30889; gapfilling)
H2O + 1D-myo-inositol (1,2,6) trisphosphate => Phosphate + 1D-myo-inositol (1,2) biphosphate (rxn30890; gapfilling)
H2O + 1D-myo-inositol (1,2) biphosphate => Phosphate + 1D-myo-inositol (2) monophosphate (rxn30891; gapfilling)
H2O + 1D-myo-inositol (1,2,3,6) tetrakisphosphate => Phosphate + 1D-myo-inositol (1,2,3) trisphosphate (rxn30893; gapfilling)
H2O + 1D-myo-inositol (1,2,3,6) tetrakisphosphate => Phosphate + 1D-myo-inositol (1,2,6) trisphosphate (rxn30894; gapfilling)
H2O + 1D-myo-inositol (1,2,3) trisphosphate => Phosphate + 1D-myo-inositol (1,2) biphosphate (rxn30895; gapfilling)
H2O + 1D-myo-inositol (1,2) biphosphate => Phosphate + Inositol 1-phosphate (rxn30896; gapfilling)
H2O + Inositol 1-phosphate => Phosphate + L-Inositol (rxn30897; gapfilling)
H2O + 1D-myo-inositol (2) monophosphate => Phosphate + L-Inositol (rxn30898; gapfilling)
H2O + 1D-myo-inositol (1,2,3,4) tetrakisphosphate => Phosphate + 1D-myo-inositol (1,2,3) trisphosphate (rxn30900; gapfilling)
H2O + 1D-myo-inositol (1,2,3,4) tetrakisphosphate => Phosphate + 1D-myo-inositol (2,3,4) trisphosphate (rxn30901; gapfilling)
H2O + 1D-myo-inositol (2,3,4) trisphosphate => Phosphate + 1D-myo-inositol (2,4) bisphosphate (rxn30902; gapfilling)
H2O + 1D-myo-inositol (2,4) bisphosphate => Phosphate + 1D-myo-inositol (2) monophosphate (rxn30903; gapfilling)
H2O + IMP => Phosphate + Inosine (rxn30907; gapfilling)
H2O + GMP => Phosphate + Guanosine (rxn30908; gapfilling)
NAD + HYXN => NADH + XAN (rxn30919; gapfilling)
NADPH + O2 + Cholesterol => NADP + 22beta-Hydroxycholesterol (rxn30931; gapfilling)
NADPH + O2 + delta5-Avenasterol => NADP + (22alpha)-hydroxy-isofucosterol (rxn30933; gapfilling)
O2 + Benzaldehyde => H2O2 + Benzoate (rxn30942; gapfilling)
O2 + Heptanal => H2O2 + HPA (rxn30947; gapfilling)
PPi + CPD-8111 => GTP (rxn30955; gapfilling)
2 H2S + CPD-8111 => Molybdopterin (rxn30956; gapfilling)
H2O + AMP + Molybdoenzyme molybdenum cofactor => H+ + Molybdate + Adenylated molybdopterin (rxn30957; gapfilling)
L-Cysteine + Molybdoenzyme molybdenum cofactor <=> L-Alanine + MoOS(OH)Dtpp-mP (rxn30958; gapfilling)
dichlorocarbene <=> 2 Cl- + CO (rxn30962; gapfilling)
dichlorocarbene <=> Formate + 2 Cl- (rxn30963; gapfilling)
H2O + N-Ribosylnicotinamide => H+ + Nicotinamide + Ribose (rxn30964; gapfilling)
Nicotinate ribonucleotide => ribose-5-phosphate + Niacin (rxn30965; gapfilling)
H2O + Ox-Thioredoxin + Protein-L-methionine <=> trdrd + Protein-L-Methionine-S-Oxides (rxn30966; gapfilling)
H2O + L-Methionine + Ox-Thioredoxin <=> trdrd + L-Methionine Sulfoxide (rxn30967; gapfilling)
Purine => 8-hydroxypurine (rxn30970; gapfilling)
H2O + E-Phenylitaconyl-CoA => (Hydroxymethylphenyl)succinyl-CoA (rxn30972; gapfilling)
2 NAD + 2 H+ + 4 e- <=> 2 NADH (rxn30973; gapfilling)
GTP => Phosphate + GDP (rxn30975; gapfilling)
ADPribose => AMP + ribose-5-phosphate (rxn30976; gapfilling)
O2 + CoproporphyrinogenIII <=> 2 CO2 + ProtoporphyrinogenIX (rxn30977; gapfilling)
ATP + H+ + L-Cysteine + Uridine <=> PPi + AMP + L-Alanine + 2-thiouridine (rxn30978; gapfilling)
H2O + L-Tryptophan => L-Serine + indol (rxn30979; gapfilling)
2 GSH + Arsenate <=> Oxidized glutathione + Arsenite (rxn30980; gapfilling)
H2O + Xanthosine => XAN + Ribose (rxn30981; gapfilling)
H2O + Guanosine => Guanine + Ribose (rxn30982; gapfilling)
H2O + phosphoserine => Phosphate + L-Serine (rxn30983; gapfilling)
H2O + 6 Amylose <=> Maltohexaose (rxn30984; gapfilling)
2 H+ + Glycerone-phosphate + 2 e- <=> DL-Glyceryl 1-phosphate (rxn30986; gapfilling)
dCTP => CTP (rxn30989; gapfilling)
dUTP => UTP (rxn30990; gapfilling)
dATP => ATP (rxn30991; gapfilling)
dGTP => GTP (rxn30992; gapfilling)
NAD + DMAPP => NADH + 1-Hydroxy-2-methyl-2-butenyl 4-diphosphate (rxn30993; gapfilling)
NADP + DMAPP => NADPH + 1-Hydroxy-2-methyl-2-butenyl 4-diphosphate (rxn30994; gapfilling)
NAD + XAN => NADH + Urate (rxn30995; gapfilling)
Phytoene => 4 H+ + 9,9'-Di-cis-zeta-carotene (rxn31005; gapfilling)
NADPH + O2 + Episterol <=> NADP + 5,7,24(28)-Ergostatrienol (rxn31015; gapfilling)
Acetaldehyde => H2O2 + Ethanol (rxn31016; gapfilling)
NADH + O2 + 4,4-Dimethyl-5alpha-cholesta-8-en-3beta-ol => NAD + 4alpha-hydroxymethyl-4beta-methyl-5alpha-cholesta-8-en-3beta-ol (rxn31017; gapfilling)
NADPH + O2 + 4,4-Dimethyl-5alpha-cholesta-8-en-3beta-ol => NADP + 4alpha-hydroxymethyl-4beta-methyl-5alpha-cholesta-8-en-3beta-ol (rxn31018; gapfilling)
NADH + O2 + 4alpha-hydroxymethyl-4beta-methyl-5alpha-cholesta-8-en-3beta-ol <=> NAD + 4alpha-formyl-4beta-methyl-5alpha-cholesta-8-en-3beta-ol (rxn31019; gapfilling)
NADPH + O2 + 4alpha-hydroxymethyl-4beta-methyl-5alpha-cholesta-8-en-3beta-ol <=> NADP + 4alpha-formyl-4beta-methyl-5alpha-cholesta-8-en-3beta-ol (rxn31020; gapfilling)
NADH + O2 + 4alpha-formyl-4beta-methyl-5alpha-cholesta-8-en-3beta-ol => H2O + NAD + 4alpha-carboxy-4beta-methyl-5alpha-cholesta-8-en-3beta-ol (rxn31021; gapfilling)
NADPH + O2 + 4alpha-formyl-4beta-methyl-5alpha-cholesta-8-en-3beta-ol => H2O + NADP + 4alpha-carboxy-4beta-methyl-5alpha-cholesta-8-en-3beta-ol (rxn31022; gapfilling)
NADH + O2 + 4alpha-methyl-cholesta-8-enol => NAD + 4alpha-hydroxymethyl-5alpha-cholesta-8-en-3beta-ol (rxn31023; gapfilling)
NADPH + O2 + 4alpha-methyl-cholesta-8-enol => NADP + 4alpha-hydroxymethyl-5alpha-cholesta-8-en-3beta-ol (rxn31024; gapfilling)
NADH + O2 + 4alpha-hydroxymethyl-5alpha-cholesta-8-en-3beta-ol <=> NAD + 4alpha-formyl-5alpha-cholesta-8-en-3beta-ol (rxn31025; gapfilling)
NADPH + O2 + 4alpha-hydroxymethyl-5alpha-cholesta-8-en-3beta-ol <=> NADP + 4alpha-formyl-5alpha-cholesta-8-en-3beta-ol (rxn31026; gapfilling)
NADH + O2 + 4alpha-formyl-5alpha-cholesta-8-en-3beta-ol => H2O + NAD + 4alpha-carboxy-5alpha-cholesta-8-en-3beta-ol (rxn31027; gapfilling)
NADPH + O2 + 4alpha-formyl-5alpha-cholesta-8-en-3beta-ol => H2O + NADP + 4alpha-carboxy-5alpha-cholesta-8-en-3beta-ol (rxn31028; gapfilling)
NADPH + O2 + Supraene => NADP + Squalene 2,3-oxide (rxn31029; gapfilling)
NAD + Acetaldehyde => NADH + Acetate (rxn31030; gapfilling)
NADPH + O2 + 4,4-dimethyl-14alpha-hydroxymethyl-5alpha-cholesta-8,24-dien-3beta-ol <=> NADP + 4,4-dimethyl-14alpha-formyl-5alpha-cholesta-8,24-dien-3beta-ol (rxn31032; gapfilling)
NADPH + O2 + 4,4-dimethyl-14alpha-formyl-5alpha-cholesta-8,24-dien-3beta-ol => H2O + NADP + Formate + 4,4-Dimethyl-5alpha-cholesta-8,14,24-trien-3beta-ol (rxn31033; gapfilling)
NADH + O2 + 4alpha-hydroxymethyl-4beta-methyl-5alpha-cholesta-8,24-dien-3beta-ol <=> NAD + 4alpha-formyl-4beta-methyl-5alpha-cholesta-8,24-dien-3beta-ol (rxn31036; gapfilling)
NADPH + O2 + 4alpha-hydroxymethyl-4beta-methyl-5alpha-cholesta-8,24-dien-3beta-ol <=> NADP + 4alpha-formyl-4beta-methyl-5alpha-cholesta-8,24-dien-3beta-ol (rxn31037; gapfilling)
NADH + O2 + 4alpha-formyl-4beta-methyl-5alpha-cholesta-8,24-dien-3beta-ol => H2O + NAD + 4alpha-Methylzymosterol-4-carboxylate (rxn31038; gapfilling)
NADPH + O2 + 4alpha-formyl-4beta-methyl-5alpha-cholesta-8,24-dien-3beta-ol => H2O + NADP + 4alpha-Methylzymosterol-4-carboxylate (rxn31039; gapfilling)
NADH + O2 + 4-methylzymosterol => NAD + 4alpha-hydroxymethyl-5alpha-cholesta-8,24-dien-3beta-ol (rxn31040; gapfilling)
NADPH + O2 + 4-methylzymosterol => NADP + 4alpha-hydroxymethyl-5alpha-cholesta-8,24-dien-3beta-ol (rxn31041; gapfilling)
NADH + O2 + 4alpha-hydroxymethyl-5alpha-cholesta-8,24-dien-3beta-ol <=> NAD + 4alpha-formyl-5alpha-cholesta-8,24-dien-3beta-ol (rxn31042; gapfilling)
NADPH + O2 + 4alpha-hydroxymethyl-5alpha-cholesta-8,24-dien-3beta-ol <=> NADP + 4alpha-formyl-5alpha-cholesta-8,24-dien-3beta-ol (rxn31043; gapfilling)
NADH + O2 + 4alpha-formyl-5alpha-cholesta-8,24-dien-3beta-ol => H2O + NAD + 4alpha-carboxy-5alpha-cholesta-8,24-dien-3beta-ol (rxn31044; gapfilling)
NADPH + O2 + 4alpha-formyl-5alpha-cholesta-8,24-dien-3beta-ol => H2O + NADP + 4alpha-carboxy-5alpha-cholesta-8,24-dien-3beta-ol (rxn31045; gapfilling)
NADPH + H+ + 5alpha-Cholesta-7,24-dien-3beta-ol <=> NADP + Zymostenol (rxn31046; gapfilling)
NADH + O2 + Zymostenol <=> NAD + Provitamin D3 (rxn31047; gapfilling)
NADPH + O2 + Zymostenol <=> NADP + Provitamin D3 (rxn31048; gapfilling)
NADPH + O2 + Nicotine <=> H2O + NADP + nicotine N'-oxide (rxn31049; gapfilling)
NAD + 1-Pyrroline-5-carboxylate => NADH + L-Glutamate (rxn31050; gapfilling)
NADP + 1-Pyrroline-5-carboxylate => NADPH + L-Glutamate (rxn31051; gapfilling)
H2O + L-Galactose 1-phosphate => Phosphate + L-Galactose (rxn31053; gapfilling)
2-Biphenylol => beta-D-Fructose 1,6-bisphosphate (rxn31055; gapfilling)
2-Biphenylol => 2 Phosphate + 2-Carboxy-D-arabinitol (rxn31056; gapfilling)
CPDQT-9 => 2-Carboxy-D-arabinitol (rxn31057; gapfilling)
CPDQT-10 => Phosphate + CPDQT-9 (rxn31058; gapfilling)
H2O + UMP => Phosphate + Uridine (rxn31059; gapfilling)
3-demethylubiquinol-9 => O2 + CPDQT-13 (rxn31060; gapfilling)
S-Adenosyl-L-methionine + CPDQT-14 <=> S-Adenosyl-homocysteine + CPDQT-13 (rxn31061; gapfilling)
O2 + CPDQT-15 <=> CPDQT-14 (rxn31062; gapfilling)
S-Adenosyl-L-methionine + 2-nonaprenyl-6-hydroxyphenol => S-Adenosyl-homocysteine + CPDQT-15 (rxn31063; gapfilling)
2-nonaprenyl-6-hydroxyphenol => O2 + CPDQT-17 (rxn31064; gapfilling)
Nonaprenyl-4-hydroxybenzoate => CO2 + CPDQT-17 (rxn31065; gapfilling)
Acetyl-CoA + 2-Oxo-5-methylthiopentanoic acid => CoA + 2-(3'-Methylthio)propylmalate (rxn31068; gapfilling)
Acetyl-CoA + 2-Oxo-6-methylthiohexanoic acid => CoA + 2-(4'-Methylthio)butylmalate (rxn31069; gapfilling)
Acetyl-CoA + 2-Oxo-7-methylthioheptanoic acid => CoA + 2-(5'-Methylthio)pentylmalate (rxn31070; gapfilling)
Acetyl-CoA + 8-Methylthio-2-octanoic acid => CoA + 2-(6'-Methylthio)hexylmalate (rxn31071; gapfilling)
Acetyl-CoA + 9-Methylthio-2-nonanoic acid => CoA + 2-(7'-Methylthio)heptylmalate (rxn31072; gapfilling)
H2O + ATP + L-Methionine => Phosphate + PPi + S-Adenosyl-L-methionine (rxn31073; gapfilling)
S-Formylglutathione => GSH + Formate (rxn31074; gapfilling)
H2O + O2 + Sarcosine => H2O2 + Glycine + Formaldehyde (rxn31075; gapfilling)
H2O + Sedoheptulose 1,7-bisphosphate => Phosphate + Sedoheptulose7-phosphate (rxn31076; gapfilling)
Sulfate + 2 Cytochromes-C-Reduced <=> Sulfite + 2 Cytochromes-C (rxn31078; gapfilling)
NAD + 4-Oxobutanoate => NADH + Succinate (rxn31081; gapfilling)
NADP + 4-Oxobutanoate => NADPH + Succinate (rxn31082; gapfilling)
H2O + 6-Phosphosucrose => Phosphate + Sucrose (rxn31083; gapfilling)
UDP-glucose + D-Fructose <=> UDP + H+ + Sucrose (rxn31084; gapfilling)
H2S + 6 Oxidized-ferredoxins => Sulfite + 6 Reduced-ferredoxins (rxn31085; gapfilling)
ADP + Thiamine phosphate => ATP + Thymidine (rxn31089; gapfilling)
Dihydrofolate + Thiamine phosphate => 5-10-Methylenetetrahydrofolate + dUMP (rxn31090; gapfilling)
H2O + Tiglyl-CoA => 2-methyl-3-hydroxy-butyryl-CoA (rxn31091; gapfilling)
H2O + TRHL => 2 beta-D-Glucose (rxn31094; gapfilling)
H2O + Trehalose 6-phosphate => Phosphate + TRHL (rxn31095; gapfilling)
H2O + L-Tryptophan + Glyceraldehyde3-phosphate => L-Serine + Indoleglycerol phosphate (rxn31096; gapfilling)
H2O + O2 + Urate => H2O2 + 5-Hydroxyisourate (rxn31100; gapfilling)
Urea => CO2 + 2 NH3 (rxn31101; gapfilling)
Ureidoglycolate => CO2 + 2 NH3 + Glyoxalate (rxn31102; gapfilling)
H2O + Uridine => Uracil + Ribose (rxn31103; gapfilling)
Hydroxymethylbilane <=> H2O + UroporphyrinogenIII (rxn31104; gapfilling)
H2O + XMP => Phosphate + Xanthosine (rxn31106; gapfilling)
ATP + D-Lyxulose => ADP + H+ + L-Xylulose 5-phosphate (rxn31107; gapfilling)
Glucose_biomass => alpha-D-Glucose (rxn31108; gapfilling)
Sucrose_biomass => Sucrose (rxn31109; gapfilling)
Cellulose <=> Cellulose_biomass (rxn31110; gapfilling)
D-Xylose_biomass => Xylose (rxn31112; gapfilling)
L-Glutamyl-tRNA-Glu <=> tRNA-Glu + L-Glutamate_biomass (rxn31113; gapfilling)
Gln-tRNA(Gln) <=> tRNA(Gln) + L-Glutamine_biomass (rxn31124; gapfilling)
beta-D-Fructose_biomass => beta-D-Fructose (rxn31136; gapfilling)
Hexadecanoic acid_biomass => Palmitate (rxn31137; gapfilling)
PPi + dATP_biomass => dATP (rxn31138; gapfilling)
PPi + dGTP_biomass => dGTP (rxn31139; gapfilling)
PPi + dCTP_biomass => dCTP (rxn31140; gapfilling)
PPi + dTTP_biomass => TTP (rxn31141; gapfilling)
PPi + GTP_biomass => GTP (rxn31143; gapfilling)
PPi + CTP_biomass => CTP (rxn31144; gapfilling)
PPi + UTP_biomass => UTP (rxn31145; gapfilling)
Riboflavin_biomass => Riboflavin (rxn31147; gapfilling)
Biotin_biomass => BIOT (rxn31148; gapfilling)
Ubiquinone_biomass => Q (rxn31150; gapfilling)
Thiamin => Thiamin_biomass (rxn31151; gapfilling)
Nicotinamide <=> Nicotinamide_biomass (rxn31152; gapfilling)
CoA + Propinol adenylate => AMP + Propionyl-CoA (rxn31220; gapfilling)
O2 + Butyryl-CoA => H2O2 + Crotonyl-CoA (rxn31221; gapfilling)
PPi + Propinol adenylate => ATP + Propionate (rxn31224; gapfilling)
2 Amylose <=> Starch (rxn31229; gapfilling)
H2O + Starch <=> alpha-Maltose (rxn31231; gapfilling)
2-Oxoglutarate + L-Isoleucine <=> L-Glutamate + 3-Methyl-2-oxopentanoate (rxn31232; gapfilling)
H+ + gamma-Carotene + AH2 <=> beta-Carotene + A (rxn31246; gapfilling)
H+ + Lipoamide + 3-Methyl-2-oxopentanoate => CO2 + S-(2-Methylbutanoyl)-dihydrolipoamide (rxn31250; gapfilling)
O2 + Hexanoyl-CoA => H2O2 + (2E)-Hexenoyl-CoA (rxn31260; gapfilling)
R-S-Alanylglycine => Glycine + R-S-Alanine (rxn31267; gapfilling)
1-Phenylethanol <=> 2 H+ + Acetophenone + 2 e- (rxn31281; gapfilling)
UDP-N-acetylglucosamine + Phosphatidylinositol <=> UDP + G00143 (rxn31282; gapfilling)
GDP + G00003 => GDP-mannose + Chitobiosyldiphosphodolichol (rxn31286; gapfilling)
GDP + G00004 => GDP-mannose + G00003 (rxn31287; gapfilling)
4 H2O + G00011 => 4 D-Mannose + G00012 (rxn31290; gapfilling)
UDP + G00013 => UDP-N-acetylglucosamine + G00012 (rxn31291; gapfilling)
2 H2O + G00013 => 2 D-Mannose + G00014 (rxn31292; gapfilling)
GDP-L-fucose + G00057 <=> GDP + Type IIIH glycolipid (rxn31295; gapfilling)
GDP + G00074 => GDP-L-fucose + G00073 (rxn31297; gapfilling)
GDP-L-fucose + Monofucosyllactoisooctaosylceramide <=> GDP + G00079 (rxn31299; gapfilling)
GDP + G00006 => GDP-mannose + G10526 (rxn31300; gapfilling)
GDP-L-fucose + G00038 <=> GDP + Type IB glycolipid (rxn31302; gapfilling)
2-Oxoglutarate + H+ + Isochorismate => CO2 + Pyruvate + (1S,6R)-2-succinyl-6-hydroxy-2,4-cyclohexadiene-1-carboxylate (rxn31310; gapfilling)
2 H2O + Dextrin <=> 2 alpha-D-Glucose (rxn31315; gapfilling)
3 ATP + 2 NADPH + O2 + 2 H+ => 2 H2O + 2 NADP + 3 ADP + 3 Phosphate + 8 hn (rxn31320; gapfilling)
H2O + 1.5 ATP + FAD => 0.5 O2 + 1.5 ADP + 1.5 Phosphate + FADH2 (rxn31331; gapfilling)
hemeO => Heme (rxn31334; gapfilling)
L-Cysteine + C15811 <=> L-Alanine + C15812 (rxn31336; gapfilling)
H2O + G13033 => N-Acetyl-D-chondrosamine + G08421 (rxn31349; gapfilling)
H2O + G06780 => N-Acetyl-D-chondrosamine + G08421 (rxn31350; gapfilling)
2 ATP => 2 ADP + 2 Phosphate + 2 hn (rxn31379; gapfilling)
5 H2O + 5 ATP + 3 Reducedferredoxin => 5 ADP + 5 Phosphate + 5 H+ + 3 Oxidizedferredoxin (rxn31380; gapfilling)
H2O2 + H+ + Cytochrome c2+ => 2 H2O + Cytochrome c3+ (rxn31382; gapfilling)
10 2-Oxoglutarate + 10 L-Glutamine + 20 H+ + 7 Reducedferredoxin <=> 20 L-Glutamate + 7 Oxidizedferredoxin (rxn31383; gapfilling)
O2 + L-Ascorbate + 3 H+ => 2 H2O + Dehydroascorbate (rxn31384; gapfilling)
3 O2 + 8 H+ + 4 Cytochrome c2+ => 6 H2O + 4 Cytochrome c3+ (rxn31385; gapfilling)
NADH + H+ + Ascorbate radical => NAD + L-Ascorbate (rxn31387; gapfilling)
2 H2O + 2 Urea => 2 CO2 + 3 NH3 (rxn31388; gapfilling)
2 H+ + enol-Oxaloacetate <=> Pyruvate + CO (rxn31390; gapfilling)
H2O + Glycine + Cytochrome c3+ => NH3 + Glyoxalate + H+ + Cytochrome c2+ (rxn31395; gapfilling)
H2O2 + Methanol => 2 H2O + Formaldehyde (rxn31397; gapfilling)
Cytochrome c3+ + L-Galactono-1,4-lactone <=> L-Ascorbate + 2 H+ + Cytochrome c2+ (rxn31398; gapfilling)
H2O2 + L-Ascorbate => H2O + 2 H+ + Dehydroascorbate (rxn31399; gapfilling)
Nitrite + Reducedferredoxin => H2O + NH3 + Oxidizedferredoxin (rxn31402; gapfilling)
2 O2 + Glycerol-3-phosphate => H2O2 + Glycerone-phosphate (rxn31405; gapfilling)
Glycerol-3-phosphate + alpha-D-Glucose <=> D-glucose-6-phosphate + Glycerol (rxn31407; gapfilling)
3 H2O + NADP + H2S <=> NADPH + 5 H+ + Sulfite (rxn31408; gapfilling)
H2O + H2S + Oxidizedferredoxin => Sulfite + Reducedferredoxin (rxn31409; gapfilling)
H2O + Melibiose => Galactose + alpha-D-Glucose (rxn31411; gapfilling)
5 NADPH + 3 Oxidizedferredoxin => 5 NADP + 5 H+ + 3 Reducedferredoxin (rxn31414; gapfilling)
2 O2 + 2-Oxoglutarate + L-Proline => CO2 + Succinate + trans-4-Hydroxy-L-proline (rxn31415; gapfilling)
16 Glycerol + 33 Fatty acid <=> 33 H+ + 19 Triglyceride (rxn31418; gapfilling)
2 H+ + 2-isopropyl-3-oxosuccinate <=> 4MOP + CO (rxn31421; gapfilling)
NADPH + 5 H+ + Geranylgeranyl diphosphate => NADP + Phytyl diphosphate (rxn31424; gapfilling)
Cytochrome c3+ + Ubiquinol-6 <=> 2 H+ + Cytochrome c2+ + Q (rxn31429; gapfilling)
2 H2O + 2 ATP + Benzoyl-CoA + AH2 <=> 2 Phosphate + Cyclohexa-1,5-dienecarbonyl-CoA + A (rxn31432; gapfilling)
6 H+ + 5 PRPP + 3 Quinolinate <=> 6 PPi + 13 CO + 3 Nicotinate ribonucleotide (rxn31437; gapfilling)
H2O + Selenide + Oxidizedferredoxin <=> Selenite + Reducedferredoxin (rxn31438; gapfilling)
H2O + O2 + H+ + (S)-Methylmalonate semialdehyde => 2 H2O2 + Methylmalonate (rxn31442; gapfilling)
H+ + L-3-Cyanoalanine + DL-Glutamate => H2O + CO2 + gamma-Glutamyl-3-aminopropiononitrile (rxn31443; gapfilling)
4 CO2 + 4 3-Oxohexanoyl-[acp] + 15 ACP => 18 H+ + 15 Butyryl-ACP + 4 Malonyl-acyl-carrierprotein- (rxn31460; gapfilling)
O2 + 2-Oxoglutarate + Resivit <=> H2O + CO2 + Succinate + 3 H+ + IdB 1027 (rxn31465; gapfilling)
28 O2 + 28 2-Oxoglutarate + 32 Leucodelphinidin <=> 28 H2O + 28 CO2 + 43 Succinate + 80 H+ + 28 Ephdine (rxn31466; gapfilling)
alpha-Maltose <=> D-Glucose + Amylose (rxn31468; gapfilling)
(S)-1-Phenylethanol <=> 2 H+ + Acetophenone + e- (rxn31471; gapfilling)
DDA <=> CO + DDM (rxn31472; gapfilling)
33 ATP + 26 L-Glutamate + 12 tRNA-Glu <=> 22 PPi + 43 AMP + 6 H+ + 6 L-Glutamyl-tRNA-Glu (rxn31475; gapfilling)
UDP + Glycan => UDP-N-acetylglucosamine + N-Acetyl-D-glucosaminyldiphosphodolichol (rxn31485; gapfilling)
GDP-mannose + Glycan <=> GDP + (GlcNAc)2(Man)1(PP-Dol)1 (rxn31487; gapfilling)
UDP-N-acetylglucosamine + (MurNAc)1(D-Ala-D-Ala-A2pm-gamma-D-Glu-Ala)1(PP-Und)1 <=> UDP + (GlcNAc)1(MurNAc)1(D-Ala-D-Ala-A2pm-gamma-D-Glu-Ala)1(PP-Und)1 (rxn31498; gapfilling)
NADPH + 4 H+ + IdB 1027 <=> NADP + (-)-Epicatechin (rxn31512; gapfilling)
NADPH + 4 H+ + Ephdine <=> NADP + (-)-Epigallocatechin (rxn31513; gapfilling)
S-Adenosyl-L-methionine + CoproporphyrinogenIII => 2 CO2 + L-Methionine + H+ + ProtoporphyrinogenIX + 5'-Deoxyadenosine (rxn31515; gapfilling)
O2 + Choline + Reducedferredoxin => H2O + Betaine aldehyde + Oxidizedferredoxin (rxn31521; gapfilling)
L-Ascorbate + Cytochrome c3+ => Cytochrome c2+ + Dehydroascorbate (rxn31523; gapfilling)

These steps belong to the pathway Other reactions. (part 31 of 37)